Equation: CDP-ethanolamine + L-serine = L-serine-phosphoethanolamine + CMP + H(+)
Left side:
- CDP-ethanolamine [CDP-ethanolamine(1−)]: CHEBI:57876; formula C11H19N4O11P2, charge -1; SMILES Nc1ccn([C@@H]2O[C@H](COP(=O)([O-])OP(=O)([O-])OCC[NH3+])[C@@H](O)[C@H]2O)c(=O)n1
- L-serine [L-serine zwitterion]: CHEBI:33384; formula C3H7NO3, charge 0; SMILES [NH3+][C@@H](CO)C(=O)[O-]
Right side:
- L-serine-phosphoethanolamine [L-serine phosphoethanolamine dizwitterion]: CHEBI:57804; formula C5H13N2O6P, charge 0; SMILES [NH3+]CCOP(=O)([O-])OC[C@H]([NH3+])C(=O)[O-]
- CMP [cytidine 5'-monophosphate(2−)]: CHEBI:60377; formula C9H12N3O8P, charge -2; SMILES Nc1ccn([C@@H]2O[C@H](COP(=O)([O-])[O-])[C@@H](O)[C@H]2O)c(=O)n1
- H(+) [hydron]: CHEBI:15378; formula H, charge 1; SMILES [H+]
Reaction SMILES (left to right): NC1=NC(=O)N([C@@H]2O[C@H](COP(=O)([O-])OP(=O)([O-])OCC[NH3+])[C@@H](O)[C@H]2O)C=C1.[NH3+][C@@H](CO)C(=O)[O-]>>[NH3+]CCOP(=O)([O-])OC[C@H]([NH3+])C(=O)[O-].NC1=NC(=O)N([C@@H]2O[C@H](COP(=O)([O-])[O-])[C@@H](O)[C@H]2O)C=C1.[H+]
Status: approved, chemically balanced.

Literature: PMID:5636380

Enzyme classification: EC 2.7.8.4, serine-phosphoethanolamine synthase
Gene Ontology function: GO:0047494 serine-phosphoethanolamine synthase activity
Cross-references: MetaCyc SERINE-PHOSPHOETHANOLAMINE-SYNTHASE-RXN; KEGG R02563
Rhea entry RHEA:22656.
